Caption: Scheme of the lipoxygenase metabolic pathway.
Paper: LOX Gene Transcript Accumulation in Olive (Olea europaea L.) Fruits at Different Stages of Maturation: Relationship between Volatile Compounds, Environmental Factors, and Technological Treatments for Oil Extraction. Innocenzo Muzzalupo, et al. ScientificWorldJournal. 2012;2012:532179. PMC3353494, F1
Pathway figure: Scheme of the lipoxygenase metabolic pathway
